Pathway: D-alanine biosynthesis
Organism: Brucella abortus (strain 2308)

Class: Amino-acid biosynthesis

Sub-pathway: D-alanine from L-alanine
Step 1 of 1: Alanine racemase, gene alr (BAB2_0312), UniProt Q2YIU9, EC 5.1.1.1
  L-alanine = D-alanine [RHEA:20249]
  Cofactors: pyridoxal 5'-phosphate
  Function: Catalyzes the interconversion of L-alanine and D-alanine. May also act on other amino acids.
  Evidence for the pathway: by sequence model
